MNXR200675: reaction in the MetaNetX namespace

Reaction: a thrombinase complex = a factor Va + a factor Xa
Not balanced or not checked.

The same reaction in each source database:
- MetaCyc RXN66-682: a factor Xa + a factor Va => a thrombinase complex
